Radiation–Induced Signaling Results in Mitochondrial Impairment in Mouse Heart at 4 Weeks after Exposure to X-Rays
Radiation–Induced Signaling Results in Mitochondrial Impairment in Mouse Heart at 4 Weeks after Exposure to X-Rays. Zarko Barjaktarovic, et al. PLoS One. 2011;6(12):e27811. PMC3234240, F2

All deregulated proteins (0.2 Gy and 2 Gy ICPL and 2D-DIGE; , and ) were imported into the Ingenuity Pathway Analysis as described in . The proteins marked in red represent the upregulated proteins and in green the downregulated proteins. The complex III proteins formed a clearly defined cluster of functionally related proteins. The solid arrows represent direct interactions and the dotted arrows indirect interactions.

Automatic matches of the figure's words to Homo sapiens gene names (unchecked): CISD1, ACTG2, PDK2, IL5, PDK3, APP, MYH6, TNF, CREB1, COXFA4, NDUFB10, SNCA, CKMT2, COX7A1
